CASK: pathway-derived functional interactions
Reactome functional interaction network. Organism: Homo sapiens.

- CASK acts on [activation] CPLX1, PPFIA1, PPFIA2, PPFIA3, PPFIA4, RAB3A, RIMS1, SLC18A2, SNAP25, STX1A, STXBP1, SYT1, TSPOAP1, UNC13B, VAMP2.
- CASK is acted on by [activation] OTOG, OTOGL, STRC.
- CASK is functionally linked, without direction, to [same complex, shared input] APBA1, DLG1, EPB41, EPB41L2, EPB41L3, EPB41L5, GRIN1, GRIN2B, KIF17, KIRREL1, LIN7A, LIN7B, LIN7C, NLGN1, NLGN2, NLGN3, NLGN4X, NLGN4Y, NPHS1, NRXN1, NRXN2, NRXN3, PRKN, SDC1, SDC2, SDC3.
- CASK is functionally linked, without direction, to [same complex] CAPZA1, CAPZA2, CAPZB, CDH23, CIB2, CLIC5, EPB41L1, EPS8, EPS8L2, ESPN, ESPNL, EZR, FSCN2, GRXCR1, GRXCR2, GSN, LHFPL5, MPP1, MSN, MYH9, MYO15A, MYO1C, MYO3A, MYO3B, MYO7A, PCDH15, PJVK, PLS1, RDX, RIPOR2, SPTAN1, SPTBN1, TMC1, TMC2, TMIE, TPRN, TRIOBP, TWF1, TWF2, USH1C, USH1G, WHRN, XIRP2.